Organism: Homo sapiens

Regulation collected from pathway and interaction resources:
Binding partners, no direction known: OTX1 [HuRI, IntAct; PMID 27107012, 32296183]

Intercellular roles and location: ecm, ligand, secreted

Target: VWC2L
Identifier: B2RUY7
Protein name: von Willebrand factor C domain-containing protein 2-like